MRGPRD
Organism: Homo sapiens
Protein name: Mas-related G protein-coupled receptor member D

Ligands in cell-cell communication lists:
- beta-Alanine: listed by MEBOCOST, MetaLinksDB; metabolite receptor; metabolite activation